BSND (Bartter syndrome, infantile, with sensorineural deafness (Barttin))
Signalling relations curated in SPIKE. Organism: Homo sapiens.

Interacts with: ARL3 [PMID 18588884]; ARL2 [PMID 18588884]